Gene cluster studied by experiment.
Organism: Flavobacterium johnsoniae
Genome: NC_009441.1 , 5124512-5142865
Loci: Fjoh_4246-Fjoh_4257
Evidence: growth assay
PMID: 19717629

Genes in order:

FJOH_RS21960, 1-657 (-): CAZyme, CE12
FJOH_RS21965, 758-2104 (-): CAZyme, GH28
FJOH_RS21970 (pelA), 2230-4230 (-): CAZyme, PL10_1 + CE8
FJOH_RS21975, 4240-5838 (-): CAZyme, GH43_10 + CBM91
FJOH_RS21980, 6009-7229 (-): CAZyme, GH105
FJOH_RS21985, 7252-8457 (-): CAZyme, GH105
FJOH_RS21990, 8470-9669 (-): CAZyme, GH105
FJOH_RS21995, 9711-10667 (-): alpha/beta hydrolase
FJOH_RS22000, 10772-12445 (-): transporter, TC 8.A.46.1.6
FJOH_RS22005, 12458-15562 (-): transporter, TC 1.B.14.6.1
FJOH_RS22010, 15608-17035 (-): CAZyme, GH28
FJOH_RS22015, 17326-18354 (+): transcription factor, LacI,DBD-SUPERFAMILY + 0036955

This is pectin degradation locus of Flavobacterium johnsoniae (PUL0484).